SUPT20HL2 (Homo sapiens): relations recorded in Comparative Toxicogenomics Database

SUPT20HL2 is affected by benzo[a]pyrene [PMID 27901495]; valproic acid [PMID 29154799].